Aspoxicillin
KEGG compound C13269

## Properties
- Formula: C21H27N5O7S
- Exact mass: 493.1631
- Mol weight: 493.54

## Comment
- Same as: D07469

## Cross-references
- CAS: 63358-49-6
- PubChem: 586013
- ChEBI: 31240
- NIKKAJI: J23.682I
